Clematis root (JP18)
KEGG drug D06694

## Properties
  Source: Clematis chinensis, Clematis manshurica, Clematis hxapetala, Clematis
  Component: Anemonin, Protoanemonin, Clematichinenoside A, Clematichinenoside B, Clematichinenoside C, Huzhongoside B, Clemaphenol A, Hederagenin, Oleanolic acid

## Efficacy
  Antibacterial, Hypoglycemic

## Classification
  Therapeutic category of drugs in Japan > 5  Crude drugs and Chinese medicine formulations > 51  Crude drugs > 510  Crude drugs > 5100  Crude drugs
  Risk category of Japanese OTC drugs > Second-class OTC drugs > Crude drugs > Clematis root
  Risk category of Japanese OTC drugs > Third-class OTC drugs > Crude drugs > Clematis root
  Traditional Chinese Medicine in Japan > Crude drugs > Drugs for dampness > Antirheumatic drugs
  Traditional Chinese Medicine in Japan > Crude drugs > Drugs for external use > Drugs for external use
  Crude drugs > Dicot plants: others > Ranunculaceae (buttercup family)
  Drugs listed in the Japanese Pharmacopoeia > Crude drugs

## Comment
  Ranunculaceae (buttercup family) Clematis root
  Major component: Anemonin
  Therapeutic category: 5100
  Product: D06694<JP>

## Cross-references
  PubChem: 47208345
